MNXR167928: reaction in the MetaNetX namespace

Reaction: (5Z,8Z,11Z,14Z)-eicosatetraenoate + H(+) + 1-O-hexadecyl-sn-glycero-3-phosphocholine = 1-O-hexadecyl-2-(5Z,8Z,11Z,14Z)-eicosatetraenoyl-sn-glycero-3-phosphocholine + H2O
Mass and charge balanced.
Compounds:
- (5Z,8Z,11Z,14Z)-eicosatetraenoate (MNXM1107770; chebi:32395), C20H31O2, charge -1, SMILES CCCCC/C=C\C/C=C\C/C=C\C/C=C\CCCC(=O)[O-]
- H(+) (MNXM1; mnx:PROTON), H, charge 1, SMILES [H+]
- 1-O-hexadecyl-sn-glycero-3-phosphocholine (MNXM60417; chebi:64496), C24H52NO6P, charge 0, SMILES CCCCCCCCCCCCCCCCOC[C@@H](O)COP(=O)([O-])OCC[N+](C)(C)C
- 1-O-hexadecyl-2-(5Z,8Z,11Z,14Z)-eicosatetraenoyl-sn-glycero-3-phosphocholine (MNXM70815; chebi:55430), C44H82NO7P, charge 0, SMILES CCCCC/C=C\C/C=C\C/C=C\C/C=C\CCCC(=O)O[C@H](COCCCCCCCCCCCCCCCC)COP(=O)([O-])OCC[N+](C)(C)C
- H2O (WATER; mnx:WATER), H2O, charge 0, SMILES [H]O[H]

The same reaction in each source database:
- Rhea 41067: 1-O-hexadecyl-2-(5Z,8Z,11Z,14Z)-eicosatetraenoyl-sn-glycero-3-phosphocholine + H2O = 1-O-hexadecyl-sn-glycero-3-phosphocholine + (5Z,8Z,11Z,14Z)-eicosatetraenoate + H(+)
